3,5-di-C-glucosyl-2,4,4',6-tetrahydroxydibenzoylmethane (cpd34235) in ModelSEED biochemistry

formula C27H31O16, charge -1, mass 611.532; SMILES O=C(CC(=O)c1c(O)c([C@@H]2O[C@H](CO)[C@@H](O)[C@H](O)[C@H]2O)c([O-])c([C@@H]2O[C@H](CO)[C@@H](O)[C@H](O)[C@H]2O)c1O)c1ccc(O)cc1; InChIKey LNMNCAAOLZJCPN-DBGLWBBTSA-M

MetaCyc CPD-20023

Formed in:
- UDP-glucose + C-glucosyl-2-hydroxyflavanone => UDP + 2 H+ + 3,5-di-C-glucosyl-2,4,4',6-tetrahydroxydibenzoylmethane (rxn42030)
Consumed in:
- 3,5-di-C-glucosyl-2,4,4',6-tetrahydroxydibenzoylmethane <=> H2O + H+ + Vicenin-2 (rxn47101)